A biochemical reaction

[Equation]
Cellulose + H2O <=> Cellulose + Cellobiose

[Compounds]
  H2O (C00001, H2O)
  Cellobiose (C00185, C12H22O11)
  Cellulose (C00760, (C6H10O5)n)

[Substrate-product pairs]
  Cellobiose / Cellulose (RC00799)

[Pathways]
  Starch and sucrose metabolism (map00500)
  Metabolic pathways (map01100)

This reaction is 1,4-(1,3;1,4)-beta-D-glucan 4-glucanohydrolase.
KEGG reaction R02886

[Enzymes]
  cellulose 1,4-beta-cellobiosidase (non-reducing end) (EC 3.2.1.91)

[Orthologs]
  cellulose 1,4-beta-cellobiosidase (CBH1, K01225)
  cellulose 1,4-beta-cellobiosidase (CBH2, cbhA, K19668)

[Comment]
  Same as: R06200
